MYCN (MYCN proto-oncogene, bHLH transcription factor) (part 2 of 2)
Homo sapiens, CollecTRI2

Regulator class: DNA-binding transcription factor
Content: signed links from curated resources and from text mining of abstracts (ExTRI2); counts in brackets are statements of an increase or a decrease

Repressed targets, continued:
- CD9 (CD9 molecule): ExTRI2 (0 up, 4 down); PMID 27572323, 4715035
- CDC42 (cell division cycle 42): ExTRI2; PMID 15833843
- CDK18 (cyclin dependent kinase 18): ExTRI2; PMID 31266951
- CDKL5 (cyclin dependent kinase like 5): ExTRI2, NTNU Curated (0 up, 4 down); PMID 22921766
- CDKN1A (cyclin dependent kinase inhibitor 1A): ExTRI2, TRRUST (3 up, 11 down); PMID 19885598, 26815535, 29022893, 17495526, 26062444, 17172827, 22052359, 8350488 and 1 more
- CDKN1B (cyclin dependent kinase inhibitor 1B): ExTRI2, TRRUST, GEREDB (1 up, 4 down); PMID 16618721, 14691455, 18198336, 16864777, 21112821
- CDKN1C (cyclin dependent kinase inhibitor 1C): ExTRI2; PMID 17495526
- CDKN2A (cyclin dependent kinase inhibitor 2A): ExTRI2; PMID 26815535
- CDKN2B (cyclin dependent kinase inhibitor 2B): ExTRI2; PMID 26815535
- CDKN2C (cyclin dependent kinase inhibitor 2C): ExTRI2 (0 up, 4 down); PMID 16864777, 21112821
- CDKN2D (cyclin dependent kinase inhibitor 2D): ExTRI2; PMID 25104850
- CDKN3 (cyclin dependent kinase inhibitor 3): ExTRI2; PMID 17495526
- CIITA (class II major histocompatibility complex transactivator): ExTRI2, TRRUST (0 up, 3 down); PMID 12107114
- COL1A1 (collagen type I alpha 1 chain): ExTRI2; PMID 33562123
- CTCFL (CCCTC-binding factor like): ExTRI2; PMID 34854238
- DCTN6 (dynactin subunit 6): ExTRI2 (0 up, 5 down); PMID 36027654, 12700651, 16618721, 14691455, 11464914
- DICER1 (dicer 1, ribonuclease III): ExTRI2 (1 up, 1 down); PMID 36505784, 20805302
- DKK1 (dickkopf Wnt signaling pathway inhibitor 1): ExTRI2, GEREDB, NTNU Curated (1 up, 6 down); PMID 17643814, 28187790, 29458569, 24586304
- DKK3 (dickkopf Wnt signaling pathway inhibitor 3): ExTRI2, TRRUST, GOA, NTNU Curated (0 up, 13 down); PMID 18059033, 21796614, 21572098, 23226679, 29673070, 33566253, 17495526
- DLG2 (discs large MAGUK scaffold protein 2): ExTRI2 (1 up, 1 down); PMID 32312269
- DNASE2B (deoxyribonuclease 2 beta): ExTRI2; PMID 28716713
- DPYSL3 (dihydropyrimidinase like 3): ExTRI2 (0 up, 2 down); PMID 24011394
- DUSP6 (dual specificity phosphatase 6): ExTRI2; PMID 16012519, 21698133
- E2F3 (E2F transcription factor 3): ExTRI2; PMID 35652628
- EFNB2 (ephrin B2): ExTRI2; PMID 10389937
- EFNB3 (ephrin B3): ExTRI2, TRRUST, GEREDB (3 up, 1 down); PMID 19885598, 10389937
- ELOVL2 (ELOVL fatty acid elongase 2): ExTRI2 (0 up, 3 down); PMID 31856871
- ELOVL4 (ELOVL fatty acid elongase 4): ExTRI2 (1 up, 5 down); PMID 34333551, 35058598
- EPHB6 (EPH receptor B6): ExTRI2; PMID 10389937
- ESR1 (estrogen receptor 1): ExTRI2 (0 up, 3 down); PMID 20080637, 27396325, 35850708, 29374092
- FAIM2 (Fas apoptotic inhibitory molecule 2): ExTRI2 (0 up, 2 down); PMID 25188511
- FLT1 (fms related receptor tyrosine kinase 1): ExTRI2; PMID 20179233
- GAP43 (growth associated protein 43): ExTRI2; PMID 30612140
- GATA3 (GATA binding protein 3): ExTRI2 (1 up, 1 down); PMID 26815535, 34669465
- GPHA2 (glycoprotein hormone subunit alpha 2): ExTRI2 (0 up, 2 down); PMID 9178894, 9174124
- GRHL1 (grainyhead like transcription factor 1): ExTRI2, TRRUST, NTNU Curated (0 up, 5 down); PMID 24419085
- HAND2 (heart and neural crest derivatives expressed 2): ExTRI2; PMID 26815535
- HDAC1 (histone deacetylase 1): ExTRI2; PMID 18003922
- HLA-A (major histocompatibility complex, class I, A): TRRUST, GEREDB; PMID 8895520, 1991301, 8428579
- HLA-B (major histocompatibility complex, class I, B): ExTRI2, TRRUST; PMID 8895520, 21584577
- HLA-E (major histocompatibility complex, class I, E): TRRUST, NTNU Curated (1 up, 2 down); PMID 8895520, 8428579
- HMGA2 (high mobility group AT-hook 2): ExTRI2, HTRI (1 up, 1 down); PMID 16093321, 36505784, 21533284
- ID3 (inhibitor of DNA binding 3): ExTRI2; PMID 1628620
- IDO1 (indoleamine 2,3-dioxygenase 1): ExTRI2; PMID 33737337
- IGF2R (insulin like growth factor 2 receptor): ExTRI2; PMID 17486137
- IGFBP6 (insulin like growth factor binding protein 6): ExTRI2; PMID 10383152
- IGKV7-3 (immunoglobulin kappa variable 7-3 (pseudogene)): ExTRI2; PMID 9178894
- IL6 (interleukin 6): ExTRI2, GEREDB (0 up, 3 down); PMID 12032857
- INHBA (inhibin subunit beta A): NTNU Curated (0 up, 2 down); PMID 10969812, 10949669
- ITGA1 (integrin subunit alpha 1): ExTRI2 (0 up, 5 down); PMID 18813796
- ITGB1 (integrin subunit beta 1): ExTRI2 (0 up, 7 down); PMID 12730680, 8545117, 21590074, 9174124, 7533687
- KDM5B (lysine demethylase 5B): ExTRI2, NTNU Curated (1 up, 2 down); PMID 24481781, 25951238
- LGALS3 (galectin 3): ExTRI2; PMID 23152863
- LIF (LIF interleukin 6 family cytokine): ExTRI2, GEREDB, NTNU Curated (0 up, 4 down); PMID 12153570, 19495417
- LINC00467 (long independently transcribed non-coding RNA 467): ExTRI2 (0 up, 4 down); PMID 24586304
- LRRN3 (leucine rich repeat neuronal 3): ExTRI2, TRRUST, NTNU Curated (0 up, 9 down); PMID 21908575
- MAD2L1 (mitotic arrest deficient 2 like 1): ExTRI2; PMID 23186832
- MEF2C (myocyte enhancer factor 2C): ExTRI2, SIGNOR, Pavlidis2021 (0 up, 5 down); PMID 21261500
- MICA (MHC class I polypeptide-related sequence A): ExTRI2; PMID 28680748
- MIR141 (microRNA 141): ExTRI2; PMID 26936280
- MIR183 (microRNA 183): ExTRI2, NTNU Curated (2 up, 3 down); PMID 23625969, 27239679, 31313541
- MIR184 (microRNA 184): ExTRI2 (0 up, 2 down); PMID 20409325
- MIR204 (microRNA 204): ExTRI2 (0 up, 2 down); PMID 29610116
- MIR335 (microRNA 335): ExTRI2 (0 up, 3 down); PMID 22382496
- MIR34A (microRNA 34a): ExTRI2 (1 up, 2 down); PMID 29941555, 30310667, 28327152
- MXI1 (MAX interactor 1, dimerization protein): ExTRI2, TRRUST, NTNU Curated, DoRothEA_A (3 up, 4 down); PMID 24403858, 15382088
- MYCNOS (MYCN opposite strand): ExTRI2 (2 up, 2 down); PMID 32577751, 24391509, 25880909, 12880964, 31427086
- NCAM1 (neural cell adhesion molecule 1): ExTRI2 (1 up, 4 down); PMID 2183016, 8545117
- NDRG1 (N-myc downstream regulated 1): ExTRI2, TRRUST, NTNU Curated, DoRothEA_A (3 up, 31 down); PMID 19322780, 11936845, 14734473, 23554972, 18455888, 23899187, 10381566, 29018329 and 15 more
- NDRG2 (NDRG family member 2): ExTRI2 (0 up, 4 down); PMID 16039777, 15769300, 17570058, 23307246, 29037792, 24492480, 26249737, 20804549 and 4 more
- NDRG3 (NDRG family member 3): ExTRI2 (0 up, 4 down); PMID 23725756, 29844682, 27812761, 26249737, 18451534, 18975380, 35236459, 20804549 and 1 more
- NDRG4 (NDRG family member 4): ExTRI2; PMID 23725756, 22869042, 20804549
- NFKB1 (nuclear factor kappa B subunit 1): ExTRI2 (0 up, 2 down); PMID 8428579
- NFKB2 (nuclear factor kappa B subunit 2): ExTRI2; PMID 8645263
- NGFR (nerve growth factor receptor): ExTRI2, TRRUST, NTNU Curated (0 up, 8 down); PMID 21123453
- NR3C1 (nuclear receptor subfamily 3 group C member 1): ExTRI2; PMID 35850708
- NR4A3 (nuclear receptor subfamily 4 group A member 3): ExTRI2; PMID 24626568
- NTRK1 (neurotrophic receptor tyrosine kinase 1): ExTRI2, TRRUST, GEREDB, NTNU Curated (2 up, 12 down); PMID 21123453, 11107132, 10389937, 34771457, 17390021, 1737399
- NTRK3 (neurotrophic receptor tyrosine kinase 3): ExTRI2; PMID 17390021
- OTX2 (orthodenticle homeobox 2): ExTRI2 (1 up, 3 down); PMID 26160903
- PES1 (pescadillo ribosomal biogenesis factor 1): ExTRI2 (1 up, 1 down); PMID 25557119
- PHOX2A (paired like homeobox 2A): ExTRI2; PMID 26815535
- PHOX2B (paired like homeobox 2B): ExTRI2 (1 up, 1 down); PMID 26815535, 34669465, 36755960
- PIF1 (PIF1 5'-to-3' DNA helicase): ExTRI2 (1 up, 1 down); PMID 32512012
- PRKCA (protein kinase C alpha): ExTRI2; PMID 8180130
- PRKN (parkin RBR E3 ubiquitin protein ligase): NTNU Curated; PMID 15078880
- PTGER2 (prostaglandin E receptor 2): ExTRI2; PMID 17533365
- PVR (PVR cell adhesion molecule): ExTRI2; PMID 28680748
- RD3 (RD3 regulator of GUCY2D): ExTRI2 (0 up, 2 down); PMID 24586304
- RGS5 (regulator of G protein signaling 5): ExTRI2; PMID 23308108
- ROBO1 (roundabout guidance receptor 1): ExTRI2; PMID 33562123
- ROBO2 (roundabout guidance receptor 2): ExTRI2; PMID 22906418
- RUNX3 (RUNX family transcription factor 3): ExTRI2; PMID 26756701
- SESN1 (sestrin 1): ExTRI2; PMID 35655142
- SGO1 (shugoshin 1): ExTRI2 (1 up, 1 down); PMID 27539729
- SLC16A3 (solute carrier family 16 member 3): ExTRI2 (1 up, 1 down); PMID 32123312, 33762304
- SLC18A1 (solute carrier family 18 member A1): ExTRI2; PMID 26338179
- SLC18A2 (solute carrier family 18 member A2): ExTRI2; PMID 26338179
- SLC1A2 (solute carrier family 1 member 2): ExTRI2, HTRI, NTNU Curated (0 up, 6 down); PMID 16093321, 15660126, 24277080, 26081154
- SMC2 (structural maintenance of chromosomes 2): ExTRI2; PMID 24553121
- SPR (sepiapterin reductase): ExTRI2; PMID 30639262
- SSTR2 (somatostatin receptor 2): ExTRI2; PMID 29043399
- STMN4 (stathmin 4): ExTRI2; PMID 22906418
- TFPI2 (tissue factor pathway inhibitor 2): ExTRI2; PMID 18097563
- TGFBR3 (transforming growth factor beta receptor 3): ExTRI2, NTNU Curated (0 up, 2 down); PMID 24216509
- TGM2 (transglutaminase 2): ExTRI2, NTNU Curated (1 up, 5 down); PMID 18003922, 17611083
- TIMP2 (TIMP metallopeptidase inhibitor 2): ExTRI2; PMID 12085233
- TP53INP1 (tumor protein p53 inducible nuclear protein 1): ExTRI2, TRRUST (0 up, 6 down); PMID 17495526, 18949372, 24952595
- TP73 (tumor protein p73): ExTRI2, GEREDB; PMID 12192602, 10935473

Targets with no sign in the literature, given a positive sign by the database's default rules (151):
- XRCC3: HTRI; PMID 16093321
- FGFRL1: HTRI; PMID 16093321
- PBK (PDZ binding kinase): ExTRI2; PMID 32339949
- FUBP1: ExTRI2; PMID 31511046
- EOMES: HTRI; PMID 16093321
- SMS: ExTRI2; PMID 19047152
- GRIN2A: HTRI; PMID 16093321
- NBN: HTRI; PMID 16093321
- EGFR: HTRI; PMID 16093321
- SLC25A19: HTRI; PMID 16093321
- CDK10 (cyclin dependent kinase 10): ExTRI2; PMID 38049564
- MMS19: HTRI; PMID 16093321
- FZD7: ExTRI2, HTRI; PMID 16093321, 28187790
- LMO4 (LIM domain only 4): ExTRI2; PMID 28187790
- CNTFR: ExTRI2; PMID 36765949
- VRK1: ExTRI2; PMID 33233777
- ARMC6: ExTRI2; PMID 32593299
- AC013461.1: HTRI; PMID 16093321
- DST (dystonin): ExTRI2; PMID 34116676
- GCLC: NTNU Curated; PMID 20180881
- ELOA3P (elongin A3, pseudogene): HTRI; PMID 16093321
- ANO2 (anoctamin 2): HTRI; PMID 16093321
- PHB1: HTRI; PMID 16093321
- HSPB1: ExTRI2; PMID 8169976
- RASSF1: ExTRI2, NTNU Curated; PMID 23280764
- CACNA2D3: ExTRI2; PMID 34116676
- CLDN5: ExTRI2; PMID 27873103
- GZMB: ExTRI2; PMID 19041771
- IFNG: TRRUST; PMID 9570357
- HLA-C: TRRUST; PMID 8895520
- LDHB: ExTRI2; PMID 31511046
- WT1: ExTRI2; PMID 26482175
- MRPS17: HTRI; PMID 16093321
- APEX1: HTRI; PMID 16093321
- HSD17B7: HTRI; PMID 16093321
- AHR: ExTRI2; PMID 38026169
- SERPINE1: ExTRI2; PMID 9893662
- PDGFRB: HTRI; PMID 16093321
- PTPRT (protein tyrosine phosphatase receptor type T): HTRI; PMID 16093321
- TH: ExTRI2, GEREDB; PMID 11018298
- GALNT14: HTRI; PMID 16093321
- ICAM5 (intercellular adhesion molecule 5): HTRI; PMID 16093321
- CDK3: HTRI; PMID 16093321
- GNAI1: ExTRI2; PMID 37545226
- MIRLET7E: ExTRI2; PMID 21572098
- RICTOR: ExTRI2; PMID 38016952
- OASL: HTRI; PMID 16093321
- CCDC86: ExTRI2; PMID 36695333
- TRIM36 (tripartite motif containing 36): ExTRI2; PMID 36300516
- SLC35A4: HTRI; PMID 16093321
- CREB5: HTRI; PMID 16093321
- HSPA4: ExTRI2; PMID 2068180
- ELAVL3 (ELAV like RNA binding protein 3): ExTRI2; PMID 38016952
- RNF19B: ExTRI2; PMID 36300516
- CAMKV: ExTRI2; PMID 32211329
- SCD: ExTRI2; PMID 33194665
- NUCLEOLIN: ExTRI2; PMID 2068180
- CHN1: HTRI; PMID 16093321
- DFFA: ExTRI2, NTNU Curated; PMID 18500556
- CD55: ExTRI2; PMID 34655293, 35090034
- KLF4: ExTRI2; PMID 19495417
- SUZ12: ExTRI2; PMID 29202477
- ABCC4: ExTRI2; PMID 23267433, 25640269, 32277480, 37545226
- PRPS2 (phosphoribosyl pyrophosphate synthetase 2): ExTRI2; PMID 27448979
- DNTT: ExTRI2; PMID 8992987
- ALCAM: ExTRI2; PMID 34116676
- ABCB6: ExTRI2; PMID 22202125
- XRCC2: HTRI; PMID 16093321
- CDC25B: ExTRI2; PMID 11689596
- SRM: ExTRI2; PMID 19047152
- DLX5: ExTRI2; PMID 36765949
- SRGAP2 (SLIT-ROBO Rho GTPase activating protein 2): HTRI; PMID 16093321
- MDK: ExTRI2; PMID 23243020
- PPP2R2C: HTRI; PMID 16093321
- LMO2: NTNU Curated; PMID 23554972
- CXCL3: ExTRI2; PMID 38176167
- CD274: ExTRI2; PMID 28270499
- CDH5: IntAct; PMID 27728805
- RPS6KB1: ExTRI2; PMID 23063798
- CASP9: GEREDB; PMID 12880977
- UVRAG: HTRI; PMID 16093321
- HNRNPA1: ExTRI2; PMID 26683771
- DBH: HTRI; PMID 20009769
- PLAGL2 (PLAG1 like zinc finger 2): ExTRI2; PMID 32087738
- RGS14: HTRI; PMID 16093321
- SMARCE1: ExTRI2; PMID 35978151
- SSH1: HTRI; PMID 16093321
- FADS3: ExTRI2; PMID 20226833
- CHD5 (chromodomain helicase DNA binding protein 5): ExTRI2; PMID 26895110
- DCTPP1: ExTRI2; PMID 32593299
- DLL1: ExTRI2; PMID 28525978
- TREX2: HTRI; PMID 16093321
- ELOVL6: ExTRI2; PMID 32593299
- MIR92B: ExTRI2; PMID 21572098
- MAD1L1: HTRI; PMID 16093321
- SDC1: ExTRI2; PMID 27448979
- CBX8: ExTRI2; PMID 33968920
- GATA1: NTNU Curated; PMID 23554972
- ACOT4: HTRI; PMID 16093321
- DDB2: ExTRI2; PMID 12527763
- COL11A1: HTRI; PMID 16093321
- DUSP8: HTRI; PMID 16093321
- USP3: ExTRI2; PMID 33767157
- AMD1: ExTRI2; PMID 19047152
- TJP1: HTRI; PMID 16093321
- CREBBP: ExTRI2; PMID 33968920
- TGFBR3L: ExTRI2; PMID 26468016
- SPI1: NTNU Curated; PMID 23554972
- DDX3X: ExTRI2; PMID 37975412
- AURKB: ExTRI2; PMID 33704359
- FSCN1: ExTRI2; PMID 33000273
- CNR1: ExTRI2; PMID 37545226
- PTBP1: ExTRI2; PMID 26683771
- EIF4G1: ExTRI2; PMID 32593299
- NTF3: ExTRI2; PMID 31602824
- LRP8 (LDL receptor related protein 8): ExTRI2; PMID 37435859
- PKIG: HTRI; PMID 16093321
- SDR42E1: HTRI; PMID 16093321
- ITPR2 (inositol 1,4,5-trisphosphate receptor type 2): HTRI; PMID 16093321
- PLAT: ExTRI2; PMID 16012519
- DCX: ExTRI2; PMID 34625907
- HLA-F: TRRUST; PMID 8895520
- FBL: ExTRI2; PMID 32593299
- SMOX: ExTRI2; PMID 19047152
- NBAS: ExTRI2; PMID 12880964
- TNFAIP3: ExTRI2; PMID 36765949
- MRE11: HTRI; PMID 16093321
- KLF2: ExTRI2; PMID 19495417
- SHANK2: ExTRI2; PMID 32796005
- DHRS3: ExTRI2; PMID 11861404
- CASP8: ExTRI2; PMID 12880977, 17047064
- HUWE1: ExTRI2; PMID 19686682
- SNHG16: ExTRI2; PMID 22936790
- CALN1: HTRI; PMID 16093321
- WWC1 (WW and C2 domain containing 1): HTRI; PMID 16093321
- CYP26A1: ExTRI2; PMID 28187790, 16012519
- MLH3: HTRI; PMID 16093321
- SLC3A2: ExTRI2; PMID 35174317, 30700572
- BTC: HTRI; PMID 16093321
- FBXO9: ExTRI2; PMID 36300516
- NCAN: ExTRI2; PMID 29290949
- APBB3: HTRI; PMID 16093321
- PRLHR: HTRI; PMID 16093321
- DDX1: ExTRI2; PMID 8875996, 8834178, 12880964, 17611020, 8622876, 17028906, 8834177
- RPS19: ExTRI2; PMID 32593299
- EED: ExTRI2; PMID 29202477
- NXT1: ExTRI2; PMID 33883167
- AKAP10: HTRI; PMID 16093321
- MEF2A: HTRI; PMID 16093321
- USP7: ExTRI2; PMID 32820040
- HLA-G (major histocompatibility complex, class I, G): TRRUST; PMID 8895520
